Organism: Podospora anserina (strain S / ATCC MYA-4624 / DSM 980 / FGSC 10383) (Pleurage anserina)

Sub-pathway: chorismate from D-erythrose 4-phosphate and phosphoenolpyruvate
Step 2 of 7: Pentafunctional AROM polypeptide, gene Pa_6_5280, UniProt B2B223, EC 4.2.3.4, 2.5.1.19, 2.7.1.71, 4.2.1.10, 1.1.1.25
  7-phospho-2-dehydro-3-deoxy-D-arabino-heptonate = 3-dehydroquinate + phosphate [RHEA:21968]
  3-dehydroquinate = 3-dehydroshikimate + H2O [RHEA:21096]
  shikimate + NADP(+) = 3-dehydroshikimate + NADPH + H(+) [RHEA:17737]
  shikimate + ATP = 3-phosphoshikimate + ADP + H(+) [RHEA:13121]
  3-phosphoshikimate + phosphoenolpyruvate = 5-O-(1-carboxyvinyl)-3-phosphoshikimate + phosphate [RHEA:21256]
  Cofactors: Zn(2+)
  Location: Cytoplasm
  Evidence for the pathway: by sequence model
Step 3 of 7: Pentafunctional AROM polypeptide, gene Pa_6_5280, UniProt B2B223, EC 4.2.3.4, 2.5.1.19, 2.7.1.71, 4.2.1.10, 1.1.1.25
  7-phospho-2-dehydro-3-deoxy-D-arabino-heptonate = 3-dehydroquinate + phosphate [RHEA:21968]
  3-dehydroquinate = 3-dehydroshikimate + H2O [RHEA:21096]
  shikimate + NADP(+) = 3-dehydroshikimate + NADPH + H(+) [RHEA:17737]
  shikimate + ATP = 3-phosphoshikimate + ADP + H(+) [RHEA:13121]
  3-phosphoshikimate + phosphoenolpyruvate = 5-O-(1-carboxyvinyl)-3-phosphoshikimate + phosphate [RHEA:21256]
  Cofactors: Zn(2+)
  Location: Cytoplasm
  Function: The AROM polypeptide catalyzes 5 consecutive enzymatic reactions in prechorismate polyaromatic amino acid biosynthesis.
  Evidence for the pathway: by sequence model
Step 4 of 7: Pentafunctional AROM polypeptide, gene Pa_6_5280, UniProt B2B223, EC 4.2.3.4, 2.5.1.19, 2.7.1.71, 4.2.1.10, 1.1.1.25
  7-phospho-2-dehydro-3-deoxy-D-arabino-heptonate = 3-dehydroquinate + phosphate [RHEA:21968]
  3-dehydroquinate = 3-dehydroshikimate + H2O [RHEA:21096]
  shikimate + NADP(+) = 3-dehydroshikimate + NADPH + H(+) [RHEA:17737]
  shikimate + ATP = 3-phosphoshikimate + ADP + H(+) [RHEA:13121]
  3-phosphoshikimate + phosphoenolpyruvate = 5-O-(1-carboxyvinyl)-3-phosphoshikimate + phosphate [RHEA:21256]
  Cofactors: Zn(2+)
  Location: Cytoplasm
  Evidence for the pathway: by sequence model
Step 5 of 7: Pentafunctional AROM polypeptide, gene Pa_6_5280, UniProt B2B223, EC 4.2.3.4, 2.5.1.19, 2.7.1.71, 4.2.1.10, 1.1.1.25
  7-phospho-2-dehydro-3-deoxy-D-arabino-heptonate = 3-dehydroquinate + phosphate [RHEA:21968]
  3-dehydroquinate = 3-dehydroshikimate + H2O [RHEA:21096]
  shikimate + NADP(+) = 3-dehydroshikimate + NADPH + H(+) [RHEA:17737]
  shikimate + ATP = 3-phosphoshikimate + ADP + H(+) [RHEA:13121]
  3-phosphoshikimate + phosphoenolpyruvate = 5-O-(1-carboxyvinyl)-3-phosphoshikimate + phosphate [RHEA:21256]
  Cofactors: Zn(2+)
  Location: Cytoplasm
  Evidence for the pathway: by sequence model
Step 6 of 7: Pentafunctional AROM polypeptide, gene Pa_6_5280, UniProt B2B223, EC 4.2.3.4, 2.5.1.19, 2.7.1.71, 4.2.1.10, 1.1.1.25
  7-phospho-2-dehydro-3-deoxy-D-arabino-heptonate = 3-dehydroquinate + phosphate [RHEA:21968]
  3-dehydroquinate = 3-dehydroshikimate + H2O [RHEA:21096]
  shikimate + NADP(+) = 3-dehydroshikimate + NADPH + H(+) [RHEA:17737]
  shikimate + ATP = 3-phosphoshikimate + ADP + H(+) [RHEA:13121]
  3-phosphoshikimate + phosphoenolpyruvate = 5-O-(1-carboxyvinyl)-3-phosphoshikimate + phosphate [RHEA:21256]
  Cofactors: Zn(2+)
  Location: Cytoplasm
  Evidence for the pathway: by sequence model

Pathway: chorismate biosynthesis (metabolic intermediate biosynthesis) in Podospora anserina (strain S / ATCC MYA-4624 / DSM 980 / FGSC 10383) (Pleurage anserina).
